Scheme illustrating the potential mechanism of anandamide uptake and degradation
Neuropharmacology of the Endocannabinoid Signaling System-Molecular Mechanisms, Biological Actions and Synaptic Plasticity. Balapal S Basavarajappa. Curr Neuropharmacol. 2007 Jun;5(2):81-97. PMC2139910, F4

Scheme illustrating the potential mechanism of anandamide uptake and degradation. Anandamide can be internalized by neurons through a yet unidentified transport mechanism, “the endocannabinoid transporter”. Once inside a neuron, AEA is rapidly cleaved by the hydrolytic enzyme fatty acid amide hydrolase (FAAH), releasing arachidonic acid (AA) and ethanolamine (EA). Alternatively, different lipoxygenases (LOXs) and cyclooxygenase-2 (COX-2) can metabolize AEA, generating hydroxyl derivatives of AEA (HAEAs) and prostaglandins-ethanolamides (PG-EAs), respectively. On the other hand, in FAAH (-/-) mice, AEA is converted into PC-AEA by an unidentified biosynthetic pathway, and PC-AEA can in turn be catabolized to AA by choline-specific phosphodiesterase (NPP6). AMT, anandamide membrane transporter.
